Reaction: an oxidized ferredoxin [iron-sulfur] cluster [side 1] = an oxidized ferredoxin [iron-sulfur] cluster [side 2]
Mass and charge balanced. Transport between compartments.
Compounds:
- an oxidized ferredoxin [iron-sulfur] cluster (MNXM178; metacycM:Oxidized-ferredoxins), Fe2S2*8, charge 2, SMILES [*][*][Fe+3]1([*][*])[S-2][Fe+3]([*][*])([*][*])[S-2]1

The same reaction in each source database:
- ModelSEED: Oxidizedferredoxin [inside] = Oxidizedferredoxin [outside]

Names: TR_met1025_c_r; TR_met1025_c_x; JM_Cre_771; JM_Cre_773

Source identifiers: ModelSEED rxn33219, ModelSEED rxn33221, ModelSEED rxn34177, ModelSEED rxn34178
MetaNetX MNXR180286
